Candidate Homo sapiens genes, from OCR of the figure and alias matching: MAPK1, BRAF, MAP2K2, MYC, MAPK3, MAP2K1

Caption: Koh et al. find that expression of mutationally activated BRAFV600E in neural stem cells during early brain development results in dysplastic, non-neoplastic, epileptogenic neurons. By contrast, BRAFV600E expression in cells that develop along the glial differentiation pathway results in neoplastic but nonepileptogenic cells. BRAFV600E-driven GG-associated LEAT seizures are driven by constitutive BRAFV600E→ MEK→ ERK signaling that drives expression of c-MYC that in turn promotes elevated expression of REST. Elevated REST expression leads to transcriptional repression of mRNAs associated with neuronal function resulting in the development of intractable epileptic seizures.
Paper: Linking brain tumors and epileptic seizures. Jean M. Mulcahy Levy, et al. Nat Med. 2018 Nov;24(11):1638-1639. PMC6668703, Fig. 1 |
Pathway figure: Linking brain tumors and epileptic seizures
